Pathway figure: List of 24 CMMDh genes (left), genes enriched to the top canonical signaling pathways (middle) and the network of these genes with mood disorders and the CMD-Rs (right)
Paper: The genetic overlap between mood disorders and cardiometabolic diseases: a systematic review of genome wide and candidate gene studies. A T Amare, et al. Transl Psychiatry. 2017 Jan;7(1):e1007. PMC5545727, Figure 3
Possible Homo sapiens genes, matched automatically to the figure's text: BDNF, GNAS, POMC, MTHFR, CACNA1D, ITIH4, CACNB2, LEP, IGF1, REST, APOE, ADRA2A, TCF7L2, NCAN, CRY2, GSK3B, ADRB1, FTO, MTNR1B, TLR4, SLC18A1, HTR1A, CREB1

Caption: The list of 24 CMMDh genes (left), genes enriched to the top canonical signaling pathways (middle) and the network of these genes with mood disorders and the CMD-Rs (right). In the right, it illustrates ingenuity IPA-generated network of the CMMDh genes with coronary artery diseases, hypertension, diabetes mellitus, obesity, depressive disorder and bipolar disorder. The coloured dotted lines highlights CMMDh genes that were related to bipolar disorder (orange) and depression (red). CMMDh, Cardiometabolic Mood Disorders hub genes; IPA, Ingenuity Pathway Analysis.
